MNXR163505: camalexin synthase

Reaction: 2-(L-cystein-S-yl)-2-(1H-indol-3-yl)-acetonitrile (MNXM11868) + [Reduced NADPH---hemoprotein reductase] (MNXM728239) + O2 (MNXM735438) = hydrogen cyanide (MNXM727657) + [Oxidized NADPH---hemoprotein reductase] (MNXM729103) + (R)-dihydrocamalexate (MNXM7303) + 2 H2O (WATER)
Not balanced or not checked.
EC numbers: 1.14.19.52 (camalexin synthase)

The same reaction in each source database:
- KEGG R11814: 2-(L-Cystein-S-yl)-2-(1H-indol-3-yl)acetonitrile + [Reduced NADPH---hemoprotein reductase] + Oxygen <=> (R)-Dihydrocamalexate + Hydrogen cyanide + [Oxidized NADPH---hemoprotein reductase] + 2 H2O
